3-(3,4-dichlorophenyl)-1-methylurea (cpd41208) in ModelSEED biochemistry

formula C8H8Cl2N2O, charge 0; SMILES CNC(=O)Nc1ccc(Cl)c(Cl)c1; InChIKey IDQHRQQSSQDLTR-UHFFFAOYSA-N

Synonyms: 1-(3,4-dichlorophenyl)-3-methylurea; N'-(3,4-dichlorophenyl)-N-methylurea; Monomethyldiuron; N-methyl-N'-(3',4'-dichlorophenyl)-urea

MetaCyc CPD-23277; ChEBI 83466

Formed in:
- O2 + 2 H+ + Diuron + 2 reduced [2Fe-2S]-[ferredoxin] <=> H2O + Formaldehyde + 3-(3,4-dichlorophenyl)-1-methylurea + 2 oxidized [2Fe-2S]-[ferredoxin] (rxn55947)
- O2 + 2 H+ + Diuron + 2 Reduced-ferredoxins <=> H2O + Formaldehyde + 2 Oxidized-ferredoxins + 3-(3,4-dichlorophenyl)-1-methylurea (rxn59425)